Ovol1 (MGI:MGI:1330290)
Organism: Mus musculus
Type: Gene Ontology causal activity model

Annotated activities:
- Ovol1 has DNA-binding transcription factor activity [PMID 9808631]
- Ovol1 has DNA-binding transcription repressor activity, RNA polymerase II-specific; input Ovol2 [PMID 17049212]
- Ovol1 acts causally upstream of or within epidermis development [PMID 24735878]
- Ovol1 acts causally upstream of or within germline cell cycle switching, mitotic to meiotic cell cycle (occurs in spermatocyte; occurs in testis) [PMID 15716349]
- Ovol1 acts causally upstream of or within negative regulation of meiotic cell cycle phase transition [PMID 15716349]
- Ovol1 acts causally upstream of or within spermatogenesis (occurs in testis) [PMID 15716349]
- Ovol1 acts causally upstream of or within spermatogenesis [PMID 9808631]
- Ovol1 acts causally upstream of or within negative regulation of transcription by RNA polymerase II (input Id2) [PMID 15716349]
- Ovol1 acts causally upstream of or within mesoderm development [PMID 9808631]
- Ovol1 acts causally upstream of or within negative regulation of transcription by RNA polymerase II (input Ovol2) [PMID 17049212]
- Ovol1 acts causally upstream of or within kidney development (results in development of metanephros) [PMID 17049212]
- Ovol1 acts causally upstream of or within skin development (results in development of integumental system) [PMID 17049212]
- Ovol1 acts causally upstream of or within negative regulation of stem cell proliferation [PMID 24735878]
Other statements:
- Ovol1 (located in nucleus) [PMID 9808631]